SEMA4A-PlexinD1 complex
Homo sapiens, CORUM

SEMA4A-PlexinD1 signaling negatively regulates angiogenesis.

Functions: angiogenesis; blood vessel development; vasculature development
Purification: cross-linking study
Reference: PMID 17318185

Subunits (2):
- PLXND1 (plexin D1): Plexin-D1
- SEMA4A (semaphorin 4A): Semaphorin-4A
